# Asalhydromorphone hydrochloride (USAN)
KEGG drug D11292

Properties
Formula: C35H31NO9. HCl
Exact mass: 645.1766
Mol weight: 646.08

Efficacy
Analgesic, Opioid receptor agonist

Targets
OPRM1

Pathways of the targets
Neuroactive ligand-receptor interaction (hsa04080)

Classification
Target-based classification of drugs > G Protein-coupled receptors > Rhodopsin family > Opioid > OPRM1

Comment
Treatment of moderate to severe pain
Chemical structure group: DG02967

Cross-references
CAS: 1431530-07-2
PubChem: 384585270
